Possible Homo sapiens genes, matched automatically to the figure's text: SOX2, NANOG, FAS, BCL2, ATM, MMP9, MMP2, CDH1, ZEB1

Caption: Inhibition of the GLI transcription factors with GANT61 targets many of the “classical hallmarks of cancer”, such as cell viability, proliferation, apoptosis, DNA damage repair, epithelial-mesenchymal transition (EMT), autophagy, cancer stem cells and immune response.
Paper: Targeting the Hedgehog signaling pathway in cancer: beyond Smoothened. Annelies Gonnissen, et al. Oncotarget. 2015 Jun 10;6(16):13899-13913. PMC4546439, Figure 2
Pathway figure: Targeting the Hedgehog signaling pathway in cancer: beyond Smoothened
